Dibutyl Phthalate (part 6 of 7)
Rattus norvegicus, Comparative Toxicogenomics Database, MeSH D003993

- [bisphenol A co-treated with Diethylhexyl Phthalate co-treated with Dibutyl Phthalate] affects the methylation of SRR promoter (PMID 23359474)
- [4-vinyl-1-cyclohexene dioxide co-treated with Dibutyl Phthalate] results in increased expression of STAR mRNA (PMID 29969652)
- [Dexamethasone co-treated with Dibutyl Phthalate] results in decreased expression of STAR mRNA (PMID 22615892)
- [Dibutyl Phthalate co-treated with Diethylhexyl Phthalate] results in decreased expression of STAR (PMID 17400582)
- [diethyl phthalate co-treated with Diethylhexyl Phthalate co-treated with Dibutyl Phthalate co-treated with diisononyl phthalate co-treated with diisobutyl phthalate co-treated with butylbenzyl phthalate] results in increased expression of STAR mRNA (PMID 35762964)
- [diisobutyl phthalate co-treated with Dibutyl Phthalate co-treated with butylbenzyl phthalate co-treated with Diethylhexyl Phthalate co-treated with diisononyl phthalate] results in decreased expression of STAR mRNA (PMID 37788136)
- [Nanotubes, Carbon co-treated with Dibutyl Phthalate] results in increased expression of STAT3 mRNA (PMID 37967788)
- Resveratrol inhibits the reaction [Dibutyl Phthalate results in increased phosphorylation of STAT6 protein] (PMID 33254669)
- [diethyl phthalate co-treated with Diethylhexyl Phthalate co-treated with Dibutyl Phthalate co-treated with diisononyl phthalate co-treated with diisobutyl phthalate co-treated with butylbenzyl phthalate] results in decreased expression of STK32C mRNA (PMID 31199487)
- [Dibutyl Phthalate co-treated with Diethylhexyl Phthalate co-treated with vinclozolin co-treated with prochloraz co-treated with procymidone co-treated with Linuron co-treated with epoxiconazole co-treated with Dichlorodiphenyl Dichloroethylene] results in increased expression of STMN2 mRNA (PMID 25607892)
- [diethyl phthalate co-treated with Diethylhexyl Phthalate co-treated with Dibutyl Phthalate co-treated with diisononyl phthalate co-treated with diisobutyl phthalate co-treated with butylbenzyl phthalate] results in decreased expression of STMN4 mRNA (PMID 31199487)
- [Dibutyl Phthalate co-treated with Diethylhexyl Phthalate co-treated with vinclozolin co-treated with prochloraz co-treated with procymidone co-treated with Linuron co-treated with epoxiconazole co-treated with Dichlorodiphenyl Dichloroethylene] results in decreased expression of STS mRNA (PMID 25607892)
- [Dibutyl Phthalate co-treated with Diethylhexyl Phthalate co-treated with vinclozolin co-treated with prochloraz co-treated with procymidone co-treated with Linuron co-treated with epoxiconazole co-treated with Dichlorodiphenyl Dichloroethylene] results in increased expression of STXBP1 mRNA (PMID 25607892)
- [bisphenol A co-treated with Diethylhexyl Phthalate co-treated with Dibutyl Phthalate] affects the methylation of SV2B promoter (PMID 23359474)
- [bisphenol A co-treated with Diethylhexyl Phthalate co-treated with Dibutyl Phthalate] affects the methylation of SV2C promoter (PMID 23359474)
- [Dibutyl Phthalate co-treated with Diethylhexyl Phthalate co-treated with vinclozolin co-treated with prochloraz co-treated with procymidone co-treated with Linuron co-treated with epoxiconazole co-treated with Dichlorodiphenyl Dichloroethylene] results in increased expression of SYNGAP1 mRNA (PMID 25607892)
- [Dibutyl Phthalate co-treated with Diethylhexyl Phthalate co-treated with vinclozolin co-treated with prochloraz co-treated with procymidone co-treated with Linuron co-treated with epoxiconazole co-treated with Dichlorodiphenyl Dichloroethylene] affects the expression of SYP mRNA (PMID 25607892)
- [bisphenol A co-treated with Diethylhexyl Phthalate co-treated with Dibutyl Phthalate] affects the methylation of SYT10 promoter (PMID 23359474)
- [diethyl phthalate co-treated with Diethylhexyl Phthalate co-treated with Dibutyl Phthalate co-treated with diisononyl phthalate co-treated with diisobutyl phthalate co-treated with butylbenzyl phthalate] results in decreased expression of SYT11 mRNA (PMID 31199487)
- [diethyl phthalate co-treated with Diethylhexyl Phthalate co-treated with Dibutyl Phthalate co-treated with diisononyl phthalate co-treated with diisobutyl phthalate co-treated with butylbenzyl phthalate] results in decreased expression of SYT5 mRNA (PMID 31199487)
- [bisphenol A co-treated with Diethylhexyl Phthalate co-treated with Dibutyl Phthalate] affects the methylation of TAMALIN promoter (PMID 23359474)
- [bisphenol A co-treated with Diethylhexyl Phthalate co-treated with Dibutyl Phthalate] affects the methylation of TARDBP promoter (PMID 23359474)
- [bisphenol A co-treated with Diethylhexyl Phthalate co-treated with Dibutyl Phthalate] affects the methylation of TBX2 promoter (PMID 23359474)
- [diethyl phthalate co-treated with Diethylhexyl Phthalate co-treated with Dibutyl Phthalate co-treated with diisononyl phthalate co-treated with diisobutyl phthalate co-treated with butylbenzyl phthalate] results in decreased expression of TBX2 mRNA (PMID 31199487)
- [diethyl phthalate co-treated with Diethylhexyl Phthalate co-treated with Dibutyl Phthalate co-treated with diisononyl phthalate co-treated with diisobutyl phthalate co-treated with butylbenzyl phthalate] results in decreased expression of TCF23 mRNA (PMID 31199487)
- [diethyl phthalate co-treated with Diethylhexyl Phthalate co-treated with Dibutyl Phthalate co-treated with diisononyl phthalate co-treated with diisobutyl phthalate co-treated with butylbenzyl phthalate] results in decreased expression of TCTE1 mRNA (PMID 31199487)
- Ascorbic Acid inhibits the reaction [Dibutyl Phthalate results in increased expression of TGFB1 mRNA] (PMID 28415704)
- Ascorbic Acid inhibits the reaction [Dibutyl Phthalate results in increased expression of TGFB1 protein] (PMID 28415704)
- Benzo(a)pyrene promotes the reaction [Dibutyl Phthalate results in decreased expression of TGFB1 protein] (PMID 35378083)
- Chloroquine promotes the reaction [Dibutyl Phthalate results in increased expression of TGFB1 protein] (PMID 30453174)
- [Dibutyl Phthalate co-treated with Diethylhexyl Phthalate co-treated with vinclozolin co-treated with prochloraz co-treated with procymidone co-treated with Linuron co-treated with epoxiconazole co-treated with Dichlorodiphenyl Dichloroethylene] results in increased expression of TGFB1 mRNA (PMID 25607892)
- Sirolimus inhibits the reaction [Dibutyl Phthalate results in increased expression of TGFB1 protein] (PMID 30453174)
- necrostatin-1 inhibits the reaction [Dibutyl Phthalate results in decreased expression of TJP1 protein] (PMID 39461407)
- [Benzo(a)pyrene co-treated with Dibutyl Phthalate] results in increased expression of TLR4 mRNA (PMID 36592837)
- [Benzo(a)pyrene co-treated with Dibutyl Phthalate] results in increased expression of TLR4 protein (PMID 36592837)
- [diethyl phthalate co-treated with Diethylhexyl Phthalate co-treated with Dibutyl Phthalate co-treated with diisononyl phthalate co-treated with diisobutyl phthalate co-treated with butylbenzyl phthalate] results in decreased expression of TMEFF2 mRNA (PMID 31199487)
- [bisphenol A co-treated with Diethylhexyl Phthalate co-treated with Dibutyl Phthalate] affects the methylation of TMEM119 promoter (PMID 23359474)
- [diethyl phthalate co-treated with Diethylhexyl Phthalate co-treated with Dibutyl Phthalate co-treated with diisononyl phthalate co-treated with diisobutyl phthalate co-treated with butylbenzyl phthalate] results in decreased expression of TMEM130 mRNA (PMID 31199487)
- [bisphenol A co-treated with Diethylhexyl Phthalate co-treated with Dibutyl Phthalate] affects the methylation of TMEM245 promoter (PMID 23359474)
- [bisphenol A co-treated with Diethylhexyl Phthalate co-treated with Dibutyl Phthalate] affects the methylation of TMEM33 promoter (PMID 23359474)
- [diethyl phthalate co-treated with Diethylhexyl Phthalate co-treated with Dibutyl Phthalate co-treated with diisononyl phthalate co-treated with diisobutyl phthalate co-treated with butylbenzyl phthalate] results in decreased expression of TMEM35A mRNA (PMID 31199487)
- [diethyl phthalate co-treated with Diethylhexyl Phthalate co-treated with Dibutyl Phthalate co-treated with diisononyl phthalate co-treated with diisobutyl phthalate co-treated with butylbenzyl phthalate] results in decreased expression of TMEM63C mRNA (PMID 31199487)
- [bisphenol A co-treated with Diethylhexyl Phthalate co-treated with Dibutyl Phthalate] affects the methylation of TMPO promoter (PMID 23359474)
- [Nanotubes, Carbon co-treated with Dibutyl Phthalate] results in increased expression of TNF mRNA (PMID 37967788)
- [Nanotubes, Carbon co-treated with Dibutyl Phthalate] results in increased expression of TNF protein (PMID 37967788)
- [bisphenol A co-treated with Diethylhexyl Phthalate co-treated with Dibutyl Phthalate] affects the methylation of TNFAIP8 promoter (PMID 23359474)
- [bisphenol A co-treated with Diethylhexyl Phthalate co-treated with Dibutyl Phthalate] affects the methylation of TNFRSF12A promoter (PMID 23359474)
- [bisphenol A co-treated with Diethylhexyl Phthalate co-treated with Dibutyl Phthalate] affects the methylation of TOMM40L promoter (PMID 23359474)
- [bisphenol A co-treated with Diethylhexyl Phthalate co-treated with Dibutyl Phthalate] affects the methylation of TPM1 promoter (PMID 23359474)
- [bisphenol A co-treated with Diethylhexyl Phthalate co-treated with Dibutyl Phthalate] affects the methylation of TPM2 promoter (PMID 23359474)
- [diethyl phthalate co-treated with Diethylhexyl Phthalate co-treated with Dibutyl Phthalate co-treated with diisononyl phthalate co-treated with diisobutyl phthalate co-treated with butylbenzyl phthalate] results in decreased expression of TRPC6 mRNA (PMID 31199487)
- [bisphenol A co-treated with Diethylhexyl Phthalate co-treated with Dibutyl Phthalate] affects the methylation of TRPS1 promoter (PMID 23359474)
- [Dibutyl Phthalate co-treated with Diethylhexyl Phthalate co-treated with vinclozolin co-treated with prochloraz co-treated with procymidone co-treated with Linuron co-treated with epoxiconazole co-treated with Dichlorodiphenyl Dichloroethylene] results in increased expression of TSC2 mRNA (PMID 25607892)
- [bisphenol A co-treated with Diethylhexyl Phthalate co-treated with Dibutyl Phthalate] affects the methylation of TSKU promoter (PMID 23359474)
- Resveratrol inhibits the reaction [Dibutyl Phthalate results in increased expression of TSLP protein] (PMID 33254669)
- [bisphenol A co-treated with Diethylhexyl Phthalate co-treated with Dibutyl Phthalate] affects the methylation of TSPAN33 promoter (PMID 23359474)
- [diethyl phthalate co-treated with Diethylhexyl Phthalate co-treated with Dibutyl Phthalate co-treated with diisononyl phthalate co-treated with diisobutyl phthalate co-treated with butylbenzyl phthalate] results in decreased expression of TTYH1 mRNA (PMID 31199487)
- [bisphenol A co-treated with Diethylhexyl Phthalate co-treated with Dibutyl Phthalate] affects the methylation of TUBB2A promoter (PMID 23359474)
- [diethyl phthalate co-treated with Diethylhexyl Phthalate co-treated with Dibutyl Phthalate co-treated with diisononyl phthalate co-treated with diisobutyl phthalate co-treated with butylbenzyl phthalate] affects the expression of TUBB2B protein (PMID 37690569)
- [diethyl phthalate co-treated with Diethylhexyl Phthalate co-treated with Dibutyl Phthalate co-treated with diisononyl phthalate co-treated with diisobutyl phthalate co-treated with butylbenzyl phthalate] results in decreased expression of TUBB2B mRNA (PMID 31199487, 37690569)
- [diethyl phthalate co-treated with Diethylhexyl Phthalate co-treated with Dibutyl Phthalate co-treated with diisononyl phthalate co-treated with diisobutyl phthalate co-treated with butylbenzyl phthalate] affects the expression of TUBB3 protein (PMID 37690569)
- [diethyl phthalate co-treated with Diethylhexyl Phthalate co-treated with Dibutyl Phthalate co-treated with diisononyl phthalate co-treated with diisobutyl phthalate co-treated with butylbenzyl phthalate] results in decreased expression of TUBB3 mRNA (PMID 31199487)
- [diethyl phthalate co-treated with Diethylhexyl Phthalate co-treated with Dibutyl Phthalate co-treated with diisononyl phthalate co-treated with diisobutyl phthalate co-treated with butylbenzyl phthalate] affects the expression of TUBB4A protein (PMID 37690569)
- [diethyl phthalate co-treated with Diethylhexyl Phthalate co-treated with Dibutyl Phthalate co-treated with diisononyl phthalate co-treated with diisobutyl phthalate co-treated with butylbenzyl phthalate] results in decreased expression of TUBB4A mRNA (PMID 31199487, 37690569)
- [diethyl phthalate co-treated with Diethylhexyl Phthalate co-treated with Dibutyl Phthalate co-treated with diisononyl phthalate co-treated with diisobutyl phthalate co-treated with butylbenzyl phthalate] results in decreased expression of UBASH3B mRNA (PMID 31199487)
- [bisphenol A co-treated with Diethylhexyl Phthalate co-treated with Dibutyl Phthalate] affects the methylation of UBE2H promoter (PMID 23359474)
- [bisphenol A co-treated with Diethylhexyl Phthalate co-treated with Dibutyl Phthalate] affects the methylation of UBTF promoter (PMID 23359474)
- [diethyl phthalate co-treated with Diethylhexyl Phthalate co-treated with Dibutyl Phthalate co-treated with diisononyl phthalate co-treated with diisobutyl phthalate co-treated with butylbenzyl phthalate] results in decreased expression of UBXN11 mRNA (PMID 31199487, 37690569)
- [Dibutyl Phthalate co-treated with Diethylhexyl Phthalate co-treated with vinclozolin co-treated with prochloraz co-treated with procymidone co-treated with Linuron co-treated with epoxiconazole co-treated with Dichlorodiphenyl Dichloroethylene] results in decreased expression of UNC5B mRNA (PMID 25607892)
- [bisphenol A co-treated with Diethylhexyl Phthalate co-treated with Dibutyl Phthalate] affects the methylation of VIM promoter (PMID 23359474)
- Dibutyl Phthalate results in increased phosphorylation of and results in increased expression of VIM protein (PMID 25291543)
- GW 6471 inhibits the reaction [Dibutyl Phthalate results in increased phosphorylation of and results in increased expression of VIM protein] (PMID 25291543)
- necrostatin-1 inhibits the reaction [Dibutyl Phthalate results in increased expression of VIM protein] (PMID 39461407)
- VIM affects the reaction [Dibutyl Phthalate results in increased secretion of Testosterone] (PMID 26745512)
- [bisphenol A co-treated with Diethylhexyl Phthalate co-treated with Dibutyl Phthalate] affects the methylation of WDR83OS promoter (PMID 23359474)
- [bisphenol A co-treated with Diethylhexyl Phthalate co-treated with Dibutyl Phthalate] affects the methylation of WHRN promoter (PMID 23359474)
- [bisphenol A co-treated with Diethylhexyl Phthalate co-treated with Dibutyl Phthalate] affects the methylation of WNT10B promoter (PMID 23359474)
- [diethyl phthalate co-treated with Diethylhexyl Phthalate co-treated with Dibutyl Phthalate co-treated with diisononyl phthalate co-treated with diisobutyl phthalate co-treated with butylbenzyl phthalate] results in decreased expression of WNT6 mRNA (PMID 31199487)
- [diethyl phthalate co-treated with Diethylhexyl Phthalate co-treated with Dibutyl Phthalate co-treated with diisononyl phthalate co-treated with diisobutyl phthalate co-treated with butylbenzyl phthalate] results in decreased expression of WNT9B mRNA (PMID 31199487)
- [diethyl phthalate co-treated with Diethylhexyl Phthalate co-treated with Dibutyl Phthalate co-treated with diisononyl phthalate co-treated with diisobutyl phthalate co-treated with butylbenzyl phthalate] results in decreased expression of WT1 mRNA (PMID 31199487)
- [bisphenol A co-treated with Diethylhexyl Phthalate co-treated with Dibutyl Phthalate] affects the methylation of ZBED5 promoter (PMID 23359474)
- [diethyl phthalate co-treated with Diethylhexyl Phthalate co-treated with Dibutyl Phthalate co-treated with diisononyl phthalate co-treated with diisobutyl phthalate co-treated with butylbenzyl phthalate] results in decreased expression of ZCCHC12 mRNA (PMID 31199487)
- [diethyl phthalate co-treated with Diethylhexyl Phthalate co-treated with Dibutyl Phthalate co-treated with diisononyl phthalate co-treated with diisobutyl phthalate co-treated with butylbenzyl phthalate] results in increased expression of ZFAT mRNA (PMID 31199487)
- [bisphenol A co-treated with Diethylhexyl Phthalate co-treated with Dibutyl Phthalate] affects the methylation of ZIC5 promoter (PMID 23359474)
- [diethyl phthalate co-treated with Diethylhexyl Phthalate co-treated with Dibutyl Phthalate co-treated with diisononyl phthalate co-treated with diisobutyl phthalate co-treated with butylbenzyl phthalate] results in decreased expression of ZP2 mRNA (PMID 31199487)

Effects on cell and tissue processes:
- Dibutyl Phthalate affects androgen metabolic process, in Leydig Cells, Cells, Cultured (PMID 27148549)
- [Dibutyl Phthalate affects androgen metabolic process] results in decreased abundance of [Testosterone co-treated with Androstane-3,17-diol], in Leydig Cells, Cells, Cultured (PMID 27148549)
- [Dibutyl Phthalate affects androgen metabolic process] which results in decreased abundance of Androstane-3,17-diol, in Leydig Cells, Cells, Cultured (PMID 27148549)
- [Dibutyl Phthalate affects androgen metabolic process] which results in decreased abundance of Testosterone, in Leydig Cells, Cells, Cultured (PMID 27148549)
- Dibutyl Phthalate inhibits the reaction [[22-hydroxycholesterol affects androgen metabolic process] which results in increased abundance of Androstane-3,17-diol], in Leydig Cells, Cells, Cultured (PMID 27148549)
- Dibutyl Phthalate inhibits the reaction [[22-hydroxycholesterol affects androgen metabolic process] which results in increased abundance of Testosterone], in Leydig Cells, Cells, Cultured (PMID 27148549)
- Dibutyl Phthalate inhibits the reaction [[8-Bromo Cyclic Adenosine Monophosphate affects androgen metabolic process] which results in increased abundance of Androstane-3,17-diol], in Leydig Cells, Cells, Cultured (PMID 27148549)
- Dibutyl Phthalate inhibits the reaction [[Androstenedione affects androgen metabolic process] which results in increased abundance of Androstane-3,17-diol], in Leydig Cells, Cells, Cultured (PMID 27148549)
- Dibutyl Phthalate inhibits the reaction [[Dihydrotestosterone affects androgen metabolic process] which results in increased abundance of Androstane-3,17-diol], in Leydig Cells, Cells, Cultured (PMID 27148549)
- Dibutyl Phthalate inhibits the reaction [[LHB protein affects androgen metabolic process] which results in increased abundance of Androstane-3,17-diol], in Leydig Cells, Cells, Cultured (PMID 27148549)
- Dibutyl Phthalate inhibits the reaction [[LHB protein affects androgen metabolic process] which results in increased abundance of Testosterone], in Leydig Cells, Cells, Cultured (PMID 27148549)
- Dibutyl Phthalate inhibits the reaction [[Pregnenolone affects androgen metabolic process] which results in increased abundance of Androstane-3,17-diol], in Leydig Cells, Cells, Cultured (PMID 27148549)
- Dibutyl Phthalate inhibits the reaction [[Pregnenolone affects androgen metabolic process] which results in increased abundance of Testosterone], in Leydig Cells, Cells, Cultured (PMID 27148549)
- Dibutyl Phthalate inhibits the reaction [[Progesterone affects androgen metabolic process] which results in increased abundance of Androstane-3,17-diol], in Leydig Cells, Cells, Cultured (PMID 27148549)
- Dibutyl Phthalate inhibits the reaction [[Progesterone affects androgen metabolic process] which results in increased abundance of Testosterone], in Leydig Cells, Cells, Cultured (PMID 27148549)
- Dibutyl Phthalate inhibits the reaction [[Testosterone affects androgen metabolic process] which results in increased abundance of Androstane-3,17-diol], in Leydig Cells, Cells, Cultured (PMID 27148549)
- 7-methyl-5-(1-((3-(trifluoromethyl)phenyl)acetyl)-2,3-dihydro-1H-indol-5-yl)-7H-pyrrolo(2,3-d)pyrimidin-4-amine promotes the reaction [Dibutyl Phthalate results in increased apoptotic process], in Seminiferous Tubules, Germ Cells (PMID 30910607)
- Dibutyl Phthalate results in decreased apoptotic process, in Embryo, Mammalian, Testis, Germ Cells (PMID 28067064)
- Dibutyl Phthalate results in decreased apoptotic process, in Fetus, Genitalia (PMID 30173778)
- Dibutyl Phthalate results in increased apoptotic process, in Testis (PMID 24285609)
- Dibutyl Phthalate results in increased apoptotic process, in Seminiferous Tubules, Germ Cells (PMID 30910607)
- Dibutyl Phthalate results in increased apoptotic process, in Testis, Germ Cells (PMID 28067064)
- Dibutyl Phthalate results in increased apoptotic process, in Sertoli Cells (PMID 28067064)
- Dibutyl Phthalate results in increased apoptotic process, in Penis (PMID 35690178)
- Dibutyl Phthalate results in increased apoptotic process, in Kidney, Fibroblasts, Cell Line, Transformed (PMID 28415704)
- Resveratrol inhibits the reaction [Dibutyl Phthalate results in increased apoptotic process], in Testis (PMID 24285609)
- 7-methyl-5-(1-((3-(trifluoromethyl)phenyl)acetyl)-2,3-dihydro-1H-indol-5-yl)-7H-pyrrolo(2,3-d)pyrimidin-4-amine promotes the reaction [Dibutyl Phthalate results in decreased ATP biosynthetic process], in Testis, Germ Cells (PMID 30910607)
- Dibutyl Phthalate results in decreased ATP biosynthetic process, in Testis, Germ Cells (PMID 30910607)
- Dibutyl Phthalate results in increased blood vessel remodeling, in Aorta (PMID 38944327)
- 1,1'-diheptyl-4,4'-bipyridinium inhibits the reaction [Dibutyl Phthalate affects calcium ion homeostasis], in Cerebral Cortex, Microsomes (PMID 30056177)
- Dibutyl Phthalate affects calcium ion homeostasis, in Cerebral Cortex, Microsomes (PMID 30056177)
- Dibutyl Phthalate affects cardiac vascular smooth muscle cell development, in Muscle, Smooth, Vascular (PMID 35926758)
- Dibutyl Phthalate results in increased catalase activity, in Liver (PMID 39631539)
- [Dibutyl Phthalate results in increased catalase activity] which results in increased activity of CAT protein, in Liver (PMID 39631539)
- Dibutyl Phthalate results in increased cell aggregation, in Leydig Cells (PMID 28528174, 33086118)
- Dibutyl Phthalate results in increased cell aggregation, in Fetus, Leydig Cells (PMID 32525071)
- taxifolin inhibits the reaction [Dibutyl Phthalate results in increased cell aggregation], in Fetus, Leydig Cells (PMID 32525071)
- [Diethylhexyl Phthalate co-treated with diethyl phthalate co-treated with diisobutyl phthalate co-treated with butylbenzyl phthalate co-treated with diisononyl phthalate co-treated with Dibutyl Phthalate] results in increased cell population proliferation, in Mammary Glands, Animal, Epithelial Cells (PMID 34428494)
- Dibutyl Phthalate affects cellular metabolic process, in Kidney, Fibroblasts, Cell Line, Transformed (PMID 28415704)
- Dibutyl Phthalate affects cell volume homeostasis, in Blood Cells (PMID 39631539)
- Dibutyl Phthalate results in decreased cholesterol biosynthetic process, in Serum (PMID 31979393)
- Dibutyl Phthalate promotes the reaction [[Dietary Fats affects cholesterol metabolic process] which results in increased abundance of Cholesterol], in Plasma (PMID 33508418)
- Dibutyl Phthalate results in increased collagen fibril organization, in Penis (PMID 35690178)
- Dibutyl Phthalate affects creatinine metabolic process, in Serum (PMID 32860865)
- Y 27632 affects the reaction [Dibutyl Phthalate affects creatinine metabolic process], in Serum (PMID 32860865)
- [Diethylhexyl Phthalate co-treated with Dibutyl Phthalate co-treated with bisphenol A] affects detection of oxidative stress, in Kidney (PMID 34793900)
- [[Diethylhexyl Phthalate co-treated with Dibutyl Phthalate co-treated with bisphenol A] affects detection of oxidative stress] which results in increased abundance of Malondialdehyde, in Kidney (PMID 34793900)
- [Diethylhexyl Phthalate co-treated with Dibutyl Phthalate co-treated with bisphenol A] results in increased detection of oxidative stress, in Thymus Gland (PMID 34793900)
- [diisobutyl phthalate co-treated with Dibutyl Phthalate co-treated with butylbenzyl phthalate co-treated with Diethylhexyl Phthalate co-treated with diisononyl phthalate] affects developmental process involved in reproduction (PMID 37788136)
- Dibutyl Phthalate affects drinking behavior (PMID 31979393)
- Dibutyl Phthalate results in decreased endoplasmic reticulum organization, in Leydig Cells (PMID 26706031)
- Dibutyl Phthalate results in increased epithelial to mesenchymal transition, in Kidney (PMID 32860865)
- Dibutyl Phthalate results in increased epithelial to mesenchymal transition, in Kidney, Cell Line (PMID 32860865)
- Y 27632 inhibits the reaction [Dibutyl Phthalate results in increased epithelial to mesenchymal transition], in Kidney (PMID 32860865)
- Y 27632 inhibits the reaction [Dibutyl Phthalate results in increased epithelial to mesenchymal transition], in Kidney, Cell Line (PMID 32860865)
- Dibutyl Phthalate results in decreased estradiol 17-beta-dehydrogenase activity, in Testis (PMID 22489061)
- Dibutyl Phthalate affects estrogen secretion, in Serum (PMID 30310660)
- [Dibutyl Phthalate affects estrogen secretion] which results in decreased abundance of Estradiol, in Serum (PMID 30310660)
- Dibutyl Phthalate affects feeding behavior (PMID 31979393)
- Ascorbic Acid inhibits the reaction [[Dibutyl Phthalate affects mitotic cell cycle process] which results in increased G2/M transition of mitotic cell cycle], in Kidney, Fibroblasts, Cell Line, Transformed (PMID 28415704)
- [Dibutyl Phthalate affects mitotic cell cycle process] which results in increased G2/M transition of mitotic cell cycle, in Kidney, Fibroblasts, Cell Line, Transformed (PMID 28415704)
- Dibutyl Phthalate affects germ cell development, in Fetus, Testis (PMID 32525071)
